Metabolic Regulator Biosynthesis (MetaCyc pathway class)

ModelSEED biochemistry holds 82 reactions in this class.

Narrower classes: Dimethylsulfoniopropanoate Biosynthesis; Dipeptide Biosynthesis; Glucosylglycerate Biosynthesis; Mannosylglucosylglycerate Biosynthesis; Mannosylglycerate Biosynthesis; Nitric Oxide Biosynthesis; Organic Solute Biosynthesis; Trehalose Biosynthesis

Pathways whose reactions all fall in this class (29):
- carnosine biosynthesis (1 reactions)
- creatine-phosphate biosynthesis (1 reactions)
- di-myo-inositol phosphate biosynthesis (5 reactions)
- dimethylsulfoniopropanoate biosynthesis I (Wollastonia) (3 reactions)
- dimethylsulfoniopropanoate biosynthesis II (Spartina) (4 reactions)
- dimethylsulfoniopropanoate biosynthesis III (algae) (5 reactions)
- fructose 2,6-bisphosphate biosynthesis (3 reactions)
- glucosylglycerate biosynthesis I (2 reactions)
- glucosylglycerate biosynthesis II (1 reactions)
- homocarnosine biosynthesis (1 reactions)
- L-carnitine biosynthesis (5 reactions)
- lovastatin biosynthesis (8 reactions)
- mannosylglucosylglycerate biosynthesis I (4 reactions)
- mannosylglucosylglycerate biosynthesis II (2 reactions)
- mannosylglycerate biosynthesis I (2 reactions)
- mannosylglycerate biosynthesis II (2 reactions)
- N-acetylglutaminylglutamine amide biosynthesis (2 reactions)
- nitric oxide biosynthesis I (plants) (2 reactions)
- nitric oxide biosynthesis II (mammals) (4 reactions)
- nitric oxide biosynthesis III (bacteria) (2 reactions)
- ppGpp biosynthesis (6 reactions)
- Rapoport-Luebering glycolytic shunt (3 reactions)
- trehalose biosynthesis I (4 reactions)
- trehalose biosynthesis II (3 reactions)
- trehalose biosynthesis III (2 reactions)
- trehalose biosynthesis IV (1 reactions)
- trehalose biosynthesis V (5 reactions)
- trehalose biosynthesis VI (2 reactions)
- trehalose biosynthesis VII (2 reactions)